a gamma linolenoyl [acp] (cpd28494) in ModelSEED biochemistry

formula C32H54N3O9PR2S, charge 0; SMILES *[NH2+][C@@H](COP(=O)([O-])OCC(C)(C)[C@@H](O)C(=O)NCCC(=O)NCCSC(=O)CCCC/C=C\C/C=C\C/C=C\CCCCC)C(*)=O

Synonyms: gammalinolenoyl-acp

MetaCyc gammalinolenoyl-acp

Formed in:
- gamma-Linolenoyl-CoA + ACP <=> CoA + a gamma linolenoyl [acp] (rxn23284)
Consumed in:
- Malonyl-CoA + Malonyl-acyl-carrierprotein- + a gamma linolenoyl [acp] <=> CO2 + ACP + 3-oxo-dihomo gamma linolenoyl-[acp] (rxn23172)